Pathway: 3-chlorocatechol degradation
Organism: Pseudomonas putida (Arthrobacter siderocapsulatus)

Class: Aromatic compound metabolism

Member: Chlorocatechol 1,2-dioxygenase, gene clcA, UniProt P11451, EC 1.13.11.-
  3-chlorocatechol + O2 = (2E,4Z)-2-chloromuconate + 2 H(+) [RHEA:48568]
  3,5-dichlorocatechol + O2 = (2E,4E)-2,4-dichloromuconate + 2 H(+) [RHEA:48572]
  3,4-dichlorocatechol + O2 = (2Z,4Z)-2,3-dichloromuconate + 2 H(+) [RHEA:48980]
  3,6-dichlorocatechol + O2 = (2E,4E)-2,5-dichloromuconate + H(+) [RHEA:35055]
  3,4,6-trichlorocatechol + O2 = (2Z,4E)-2,3,5-trichloromuconate + H(+) [RHEA:51880]
  Cofactors: Fe(3+)
  Function: Chlorocatechol 1,2-dioxygenase that catalyzes a key step in the degradation of chlorinated benzenes, a process that proceeds via chlorocatechol intermediates. Displays broad substrate specificity. Preferentially cleaves 3-chlorocatechol and 3,4-dichlorocatechol, but shows lower activity on 3,5-dichlorocatechol, 3,6-dichlorocatechol and 3,4,6-trichlorocatechol, in vitro.
  Evidence for the pathway: by similarity
Member: Chloromuconate cycloisomerase, gene clcB, UniProt P11452, EC 5.5.1.7
  2-[(2R)-2-chloro-2,5-dihydro-5-oxofuryl]acetate = 3-chloro-cis,cis-muconate + H(+) [RHEA:11032]
  Cofactors: Mn(2+)
Member: Carboxymethylenebutenolidase, gene clcD, UniProt P0A114, EC 3.1.1.45
  2-(5-oxo-2,5-dihydrofuran-2-ylidene)acetate + H2O = 4-oxohex-2-enedioate + H(+) [RHEA:12372]
